Reaction: Acceptor + cis-Dec-4-enoyl-CoA <-> Reduced acceptor + trans,cis-2,4-Decadienoyl-CoA (SABIO-RK)

Bos taurus: medium-chain-acyl-CoA dehydrogenase (EC 1.3.8.7), ACADM (Q3SZB4). Source: Purification and Properties of Acyl Coenzyme A Dehydrogenases from Bovine Liver. Formation of 2-trans,4-cis-decadienoyl Coenzyme A (PMID 6546382).
  - Acceptor + cis-Dec-4-enoyl-CoA => trans,cis-2,4-Decadienoyl-CoA + Reduced acceptor; tissue liver; pH 8, 30 °C; Km(cis-Dec-4-enoyl-CoA) 4e-06 M, concentration(cis-Dec-4-enoyl-CoA) 1e-06 to 0.0001 M, Vmax 1.917e-05 katal g^-1
Bos taurus: long-chain-acyl-CoA dehydrogenase (EC 1.3.8.8). Source: Purification and Properties of Acyl Coenzyme A Dehydrogenases from Bovine Liver. Formation of 2-trans,4-cis-decadienoyl Coenzyme A (PMID 6546382).
  - Acceptor + cis-Dec-4-enoyl-CoA => Reduced acceptor + trans,cis-2,4-Decadienoyl-CoA; tissue liver; pH 8, 30 °C; Vmax 1.4e-05 katal g^-1, Km(cis-Dec-4-enoyl-CoA) 0.00025 M, concentration(cis-Dec-4-enoyl-CoA) 0.0001 to 0.01 M